Amine and polyamine biosynthesis in Methanocaldococcus jannaschii (strain ATCC 43067 / DSM 2661 / JAL-1 / JCM 10045 / NBRC 100440) (Methanococcus jannaschii)

Class: Amine and polyamine biosynthesis

Member: N(4)-bis(aminopropyl)spermidine synthase, gene bpsA (MJ1273), UniProt Q58669, EC 2.5.1.128
  2 S-adenosyl 3-(methylsulfanyl)propylamine + spermidine = N(4)-bis(aminopropyl)spermidine + 2 S-methyl-5'-thioadenosine + 2 H(+) [RHEA:44132]
  Location: Cytoplasm
  Evidence for the pathway: by sequence model
